MNXR104229: N-acetylgalactosamine-6-sulfatase, lysosomal

Reaction: Chondroitin sulfate C (GalNAc6S-GlcA), degradation product 1 (MNXM10943) + sulfate (MNXM58) = Chondroitin sulfate C (GalNAc6S-GlcA), free chain (MNXM8405) + H2O (WATER)
Not balanced or not checked.

The same reaction in each source database:
- BiGG S6TASE4ly (N-acetylgalactosamine-6-sulfatase, lysosomal): Chondroitin sulfate C (GalNAc6S-GlcA), degradation product 1 + H+ + Sulfate = Chondroitin sulfate C (GalNAc6S-GlcA), free chain + H2O H2O
